Pathway figure: Novel function for Alpha-synuclein as a regulator of NCK2 in olfactory bulb: implications for its role in olfaction
Paper: A novel function for α-synuclein as a regulator of NCK2 in olfactory bulb: implications for its role in olfaction. Jing Ren, et al. Cell Biosci. 2024;14(NA). PMC11566155, F10
Candidate Homo sapiens genes, from OCR of the figure and alias matching: AN, EPHA4, NCK2, RHO

Caption: α-syn modulates NCK2-EphA4/RhoA pathway by regulating NCK2 protein level
